hsa-miR-7-1*
Organism: Homo sapiens
Identifier: MIMAT0004553

Regulation collected from pathway and interaction resources:
ILF2 (Interleukin enhancer-binding factor 2) represses transcription of hsa-miR-7-1* [TransmiR; PMID 27519414]
ILF3 (Interleukin enhancer-binding factor 3) represses transcription of hsa-miR-7-1* [TransmiR; PMID 27519414]
MYC (Myc proto-oncogene protein) induces transcription of hsa-miR-7-1* [TransmiR; PMID 20978205]
MYCN (N-myc proto-oncogene protein) induces transcription of hsa-miR-7-1* [TransmiR; PMID 27167114]
RELA (Transcription factor p65) represses transcription of hsa-miR-7-1* [TransmiR; PMID 26261179]
SOX2 (Transcription factor SOX-2) induces transcription of hsa-miR-7-1* [TransmiR; PMID 25156079]
TP53 (Cellular tumor antigen p53) represses transcription of hsa-miR-7-1* [TransmiR; PMID 26886852]